Reaction: Succinyl-CoA + D-Phenylalanine <-> Coenzyme A + N-Succinyl-D-phenylalanine (SABIO-RK)
MetaNetX Reaction: MNXR134007

Geobacillus kaustophilus: Acyltransferases (EC 2.3.1), GK0925 (Q5L1H0). Source: Evolution of enzymatic activities in the enolase superfamily: N-succinylamino acid racemase and a new pathway for the irreversible conversion of D- to L-amino acids (PMID 16584181).
  Succinyl-CoA + D-Phenylalanine => N-Succinyl-D-phenylalanine + Coenzyme A; recombinant; pH 7.9, 25 °C; kcat 2.4 ± 0.2 s^-1, kcat/Km(D-Phenylalanine) 2.6e+04 ± 1000 M^-1 s^-1, Km(D-Phenylalanine) 9.4e-05 ± 4e-05 M, concentration(Succinyl-CoA) 0.005 M